Causal activity model. Organism: Drosophila melanogaster.

1. N-acylneuraminate-9-phosphate synthase activity, enabled by Nans [direct assay: PMID 11886840]
   N-acyl-D-mannosamine 6-phosphate(2-) => N-acylneuraminate 9-phosphate(3-) [FB:FBrf0147072, PMID 11886840]
   occurs in: cytosol [GO_REF:0000024]
   part of: CMP-N-acetylneuraminate biosynthetic process [GO_REF:0000024]
2. N-acylneuraminate-9-phosphatase activity, enabled by Nanp [sequence similarity: GO_REF:0000024]
   N-acylneuraminate 9-phosphate(3-) => N-acylneuraminate [FB:FBrf0255270, GO_REF:0000024]
   occurs in: cytosol [GO_REF:0000024]
   part of: CMP-N-acetylneuraminate biosynthetic process [GO_REF:0000024]
3. N-acylneuraminate cytidylyltransferase activity, enabled by Csas [direct assay: PMID 16537535]
   N-acylneuraminate => CMP-N-acyl-beta-neuraminate(2-) [FB:FBrf0192034, PMID 16537535]
   occurs in: Golgi apparatus [PMID 16537535]
   part of: CMP-N-acetylneuraminate biosynthetic process [PMID 16537535]

Gene products: Csas, Nanp, Nans

Model: CMP-N-acetylneuraminate biosynthetic process (Dmel)